Target: ATXN7L3
Organism: Homo sapiens
Identifier: Q14CW9
Protein name: Ataxin-7-like protein 3

Regulation collected from pathway and interaction resources:
1. Binding partners, no direction known: ENY2 [HINT, HuRI, IntAct; PMID 33961781, 35271311, 32296183]; PICK1 [HPRD, SPIKE; PMID 16713569, 17145710]; SECISBP2 [HPRD, SPIKE; PMID 16713569, 17145710]; SERTAD1 [HPRD, SPIKE; PMID 16713569, 17145710]; UCHL3 [HPRD, SPIKE; PMID 16713569, 17145710]; USP22 [HINT, HuRI; PMID 19615732, 33961781, 35271311]; USP6 [HPRD, SPIKE; PMID 16713569, 17145710]

Intercellular roles and location: intracellular